Organism: Pseudomonas paraeruginosa (strain DSM 24068 / PA7) (Pseudomonas aeruginosa (strain PA7))

Member: Glycerol-3-phosphate dehydrogenase [NAD(P)+], gene gpsA (PSPA7_3659), UniProt A6V7H8, EC 1.1.1.94
  dihydroxyacetone phosphate + NADH + H(+) => sn-glycerol 3-phosphate + NAD(+) [RHEA:11092]
  dihydroxyacetone phosphate + NADPH + H(+) => sn-glycerol 3-phosphate + NADP(+) [RHEA:11096]
  Location: Cytoplasm
  Function: Catalyzes the reduction of the glycolytic intermediate dihydroxyacetone phosphate (DHAP) to sn-glycerol 3-phosphate (G3P), the key precursor for phospholipid synthesis.
  Evidence for the pathway: by sequence model

Pathway: glycerophospholipid metabolism (membrane lipid metabolism) in Pseudomonas paraeruginosa (strain DSM 24068 / PA7) (Pseudomonas aeruginosa (strain PA7)).
